3,6,9,12,15,19,22,25,28-hentriacontanonaene (cpd24238) in ModelSEED biochemistry

formula C31H46, charge 0, mass 418.0; SMILES CC/C=C\C/C=C\C/C=C\C/C=C\C/C=C\CC/C=C\C/C=C\C/C=C\C/C=C\CC; InChIKey QBQCAYTWEQRERN-VHUCEKMMSA-N

Synonyms: hentriaconta-3,6,9,12,15,19,22,25,28-nonaene

MetaCyc CPD-14238

Formed in:
- 16-hydroxy-hentriaconta-3,6,9,12,19,22,25,28-octaene-15-oyl-CoA => CoA + CO2 + 3,6,9,12,15,19,22,25,28-hentriacontanonaene (rxn23504, EC 1.3.1.-)
- 3-[(3Z,6Z,9Z,12Z)-pentadeca-3,6,9,12-tetraen-1-yl]-4-[(2Z,5Z,8Z,11Z)-tetradeca-2,5,8,11-tetraen-1-yl]oxetan-2-one => CO2 + 3,6,9,12,15,19,22,25,28-hentriacontanonaene (rxn40618, EC 4.1.1.o)